euxanthone
Homo sapiens, Comparative Toxicogenomics Database, MeSH C404221

Interactions in context:
- euxanthone inhibits the reaction [Lipopolysaccharides results in increased expression of CCL2 protein] (PMID 34655103)
- euxanthone inhibits the reaction [Lipopolysaccharides results in increased expression of CXCL8 protein] (PMID 34655103)
- euxanthone inhibits the reaction [Lipopolysaccharides results in increased expression of IL6 protein] (PMID 34655103)
- euxanthone inhibits the reaction [Lipopolysaccharides results in increased secretion of MUC5AC protein] (PMID 34655103)
- euxanthone inhibits the reaction [Lipopolysaccharides results in increased expression of MYD88 protein] (PMID 34655103)
- euxanthone inhibits the reaction [Lipopolysaccharides results in increased expression of TLR4 protein] (PMID 34655103)

Effects on cell and tissue processes:
- euxanthone inhibits the reaction [Lipopolysaccharides results in increased positive regulation of apoptotic process], in Epithelial Cells (PMID 34655103)
- euxanthone inhibits the reaction [Lipopolysaccharides results in decreased positive regulation of cell population proliferation], in Epithelial Cells (PMID 34655103)
- euxanthone inhibits the reaction [Lipopolysaccharides results in increased positive regulation of inflammatory response], in Epithelial Cells (PMID 34655103)
